# N,N-Dihydroxy-L-tryptophan
KEGG compound C19717

Properties
- Formula: C11H12N2O4
- Exact mass: 236.0797
- Mol weight: 236.22

Reactions
- N-Hydroxy-L-tryptophan + [Reduced NADPH---hemoprotein reductase] + Oxygen <=> N,N-Dihydroxy-L-tryptophan + [Oxidized NADPH---hemoprotein reductase] + H2O (R09584, EC 1.14.14.156, 1.14.13.125)
- N,N-Dihydroxy-L-tryptophan <=> Indole-3-acetaldehyde oxime + CO2 + H2O (R09585, EC 1.14.14.156)

Cross-references
- PubChem: 135626185
